Pathway: 3-deoxy-D-manno-octulosonate biosynthesis
Organism: Bordetella petrii (strain ATCC BAA-461 / DSM 12804 / CCUG 43448 / CIP 107267 / Se-1111R)

Class: Carbohydrate biosynthesis

Sub-pathway: 3-deoxy-D-manno-octulosonate from D-ribulose 5-phosphate
Step 2 of 3: 2-dehydro-3-deoxyphosphooctonate aldolase, gene kdsA (Bpet1801), UniProt A9IIP6, EC 2.5.1.55
  D-arabinose 5-phosphate + phosphoenolpyruvate + H2O = 3-deoxy-alpha-D-manno-2-octulosonate-8-phosphate + phosphate [RHEA:14053]
  Location: Cytoplasm
  Evidence for the pathway: by sequence model
